Kinase: KDR (kinase insert domain receptor)
Organism: Homo sapiens
Source: PhosphoSitePlus kinase-substrate dataset
Notation: residue and position, then seven residues on each side, with modifiable residues in lower case

Substrates (2):
- KDR (kinase insert domain receptor): Y1054 FGLARDIykDPDyVR in PK_Tyr_Ser-Thr (in vivo and in vitro); Y1175 AQQDGKDyIVLPISE (in vivo and in vitro); Y1214 VCDPKFHyDNtAGIS (in vivo and in vitro); Y951 RFRQGKDyVGAIPVD in PK_Tyr_Ser-Thr (in vivo and in vitro); Y996 EEAPEDLyKDFLTLE in PK_Tyr_Ser-Thr (in vivo and in vitro); Y1059 DIykDPDyVRKGDAR in PK_Tyr_Ser-Thr (in vivo and in vitro)
- PFN1 (profilin 1): Y129 GLINkkCyEMAsHLR in Profilin (in vitro)
